A biochemical reaction

## Equation
dTDP-4-oxo-alpha-D-xylose <=> dTDP-4-oxo-2-deoxy-alpha-D-pentos-2-ene + H2O

## Compounds
* H2O (C00001, H2O)
* dTDP-4-oxo-alpha-D-xylose (C21351, C15H22N2O15P2)
* dTDP-4-oxo-2-deoxy-alpha-D-pentos-2-ene (C21352, C15H20N2O14P2)

## Substrate-product pairs
* dTDP-4-oxo-alpha-D-xylose / dTDP-4-oxo-2-deoxy-alpha-D-pentos-2-ene (RC01448)

## Pathways
* Polyketide sugar unit biosynthesis (map00523)
* Biosynthesis of secondary metabolites (map01110)

Name of this reaction: dTDP-4-oxo-alpha-D-xylose hydro-lyase (dTDP-4-oxo-2-deoxy-alpha-D-pentos-2-ene-forming)
KEGG reaction R11473

## Enzymes
* (EC 4.2.1.-)

## Orthologs
* dTDP-4-oxo-alpha-D-xylose 2,3-dehydratase (calS14, atmS14, K21333)
